Caption: Biosynthetic pathway of bistachybotrysins D (76) and E (77) [].
Paper: Stachybotrys chartarum—A Hidden Treasure: Secondary Metabolites, Bioactivities, and Biotechnological Relevance. Sabrin R. M. Ibrahim, et al. J Fungi (Basel). 2022 May;8(5):504. PMC9144806, SF5
Pathway figure: Stachybotrys chartarum—A Hidden Treasure: Secondary Metabolites, Bioactivities, and Biotechnological Relevance
